Reaction: (7R)-7-(5-Carboxy-5-oxopentanoyl)aminocephalosporinate + Hydrogen peroxide <=> (7R)-7-(4-Carboxybutanamido)cephalosporanate + CO2 + H2O
KEGG reaction R07401

## Equation
(7R)-7-(5-Carboxy-5-oxopentanoyl)aminocephalosporinate + Hydrogen peroxide <=> (7R)-7-(4-Carboxybutanamido)cephalosporanate + CO2 + H2O

## Compounds
  H2O (C00001, H2O)
  CO2 (C00011, CO2)
  Hydrogen peroxide (C00027, H2O2)
  (7R)-7-(5-Carboxy-5-oxopentanoyl)aminocephalosporinate (C04712, C16H18N2O9S)
  (7R)-7-(4-Carboxybutanamido)cephalosporanate (C15666, C15H18N2O8S)

## Substrate-product pairs
  (7R)-7-(5-Carboxy-5-oxopentanoyl)aminocephalosporinate / (7R)-7-(4-Carboxybutanamido)cephalosporanate (RC00866)

## Pathways
  Penicillin and cephalosporin biosynthesis (map00311)
  Biosynthesis of secondary metabolites (map01110)
